MNXR168416: very-long-chain 3-oxoacyl-CoA synthase

Reaction: malonyl-CoA (MNXM1106093) + triacontanoyl-CoA (MNXM146237) + H(+) (MNXM1) = CO2 (MNXM13) + 3-oxo-dotriacontanoyl-CoA (MNXM146936) + CoA (MNXM727276)
Mass and charge balanced.
Compounds:
- malonyl-CoA (MNXM1106093; chebi:57384), C24H33N7O19P3S, charge -5, SMILES CC(C)(COP(=O)([O-])OP(=O)([O-])OC[C@H]1O[C@@H](N2C=NC3=C2N=CN=C3N)[C@H](O)[C@@H]1OP(=O)([O-])[O-])[C@@H](O)C(=O)NCCC(=O)NCCSC(=O)CC(=O)[O-]
- triacontanoyl-CoA (MNXM146237; chebi:76386), C51H90N7O17P3S, charge -4, SMILES CCCCCCCCCCCCCCCCCCCCCCCCCCCCCC(=O)SCCNC(=O)CCNC(=O)[C@H](O)C(C)(C)COP(=O)([O-])OP(=O)([O-])OC[C@H]1O[C@@H](N2C=NC3=C2N=CN=C3N)[C@H](O)[C@@H]1OP(=O)([O-])[O-]
- H(+) (MNXM1; mnx:PROTON), H, charge 1, SMILES [H+]
- CO2 (MNXM13; chebi:16526), CO2, charge 0, SMILES O=C=O
- 3-oxo-dotriacontanoyl-CoA (MNXM146936; chebi:83795), C53H92N7O18P3S, charge -4, SMILES CCCCCCCCCCCCCCCCCCCCCCCCCCCCCC(=O)CC(=O)SCCNC(=O)CCNC(=O)[C@H](O)C(C)(C)COP(=O)([O-])OP(=O)([O-])OC[C@H]1O[C@@H](N2C=NC3=C2N=CN=C3N)[C@H](O)[C@@H]1OP(=O)([O-])[O-]
- CoA (MNXM727276; chebi:57287), C21H32N7O16P3S, charge -4, SMILES CC(C)(COP(=O)([O-])OP(=O)([O-])OC[C@H]1O[C@@H](N2C=NC3=C2N=CN=C3N)[C@H](O)[C@@H]1OP(=O)([O-])[O-])[C@@H](O)C(=O)NCCC(=O)NCCS
EC numbers: 2.3.1.199 (very-long-chain 3-oxoacyl-CoA synthase)

The same reaction in each source database:
- MetaCyc RXN-20340: malonyl-CoA + triacontanoyl-CoA + H+ => 3-oxodotriacontanoyl-CoA + CO2 + coenzyme A
- Rhea 43852: triacontanoyl-CoA + malonyl-CoA + H(+) = 3-oxo-dotriacontanoyl-CoA + CO2 + CoA
